OR56B4
Organism: Homo sapiens
Identifier: Q8NH76
Protein name: Olfactory receptor 56B4

Regulation collected from pathway and interaction resources:
- E2F4 (Transcription factor E2F4) regulates transcription of OR56B4 [HTRIdb; PMID 17531812]

Intercellular roles and location: cell surface, extracellular, plasma membrane, plasma membrane transmembrane, receptor, transmembrane